MNXR166375: deacetoxyvindoline 4-hydroxylase

Reaction: 2-oxoglutarate + (3R)-3-hydroxy-16-methoxy-2,3-dihydrotabersonine + O2 = CO2 + succinate + 4-O-deacetyl-16-O-demethylvindoline
Mass and charge balanced.
Compounds:
- 2-oxoglutarate (MNXM1368744; chebi:16810), C5H4O5, charge -2, SMILES O=C([O-])CCC(=O)C(=O)[O-]
- (3R)-3-hydroxy-16-methoxy-2,3-dihydrotabersonine (MNXM1988; chebi:58485), C22H29N2O4, charge 1, SMILES CC[C@]12C=CC[NH+]3CC[C@@]4(C5=C(C=C(OC)C=C5)N[C@H]4[C@@](O)(C(=O)OC)C1)[C@@H]32
- O2 (MNXM735438; chebi:15379), O2, charge 0, SMILES O=O
- CO2 (MNXM13; chebi:16526), CO2, charge 0, SMILES O=C=O
- succinate (MNXM25; chebi:30031), C4H4O4, charge -2, SMILES O=C([O-])CCC(=O)[O-]
- 4-O-deacetyl-16-O-demethylvindoline (MNXM4248; chebi:57657), C22H29N2O5, charge 1, SMILES CC[C@]12C=CC[NH+]3CC[C@@]4(C5=C(C=C(O)C=C5)N(C)[C@H]4[C@@](O)(C(=O)OC)[C@@H]1O)[C@@H]32
EC numbers: 1.14.11.20 (deacetoxyvindoline 4-hydroxylase)

The same reaction in each source database:
- Rhea 24865: (3R)-3-hydroxy-16-methoxy-2,3-dihydrotabersonine + 2-oxoglutarate + O2 = 4-O-deacetyl-16-O-demethylvindoline + succinate + CO2
